Pathway figure: Wolbachia-mediated virus inhibition in arthropods
Paper: Conflict in the Intracellular Lives of Endosymbionts and Viruses: A Mechanistic Look at Wolbachia-Mediated Pathogen-blocking. Amelia R. I. Lindsey, et al. Viruses. 2018 Apr;10(4):141. PMC5923435, F3

Caption: Wolbachia-mediated virus inhibition in arthropods. Wolbachia-mediated virus inhibition is likely a cumulative effect arising from multiple roadblocks at different stages of virus life cycle. 1. Reactive oxygen species (ROS) are produced in a Wolbachia-infected cell that might lead to stress granule (SG) assembly (inset (A)); 2. Moreover, competition for intracellular cholesterol and amino acids (inset (B)) between virus and Wolbachia may lead to metabolite depletion, giving rise to ER stress in the cell and vice versa; 3. Presence of Wolbachia can also trigger expression of host miRNAs, antimicrobial peptides (AMPs) and genes associated with antiviral immunity (e.g., Dnmt2, Toll pathway genes); 4. Modulation of the cellular cytoskeletal network (depicted as green dashed lines) by Wolbachia might disrupt vesicular trafficking, thus affecting virus entry and/or exit steps; 5. Cholesterol depletion in membranes might affect viral genome uncoating and delivery into the cytoplasm (inset (A)); 6. Additionally, lack of cholesterol in membranes (shown in red) might disrupt assembly and functionality of viral replication complexes (RCs), abrogating viral genome replication; 7. Post-transcriptional modification (PTM) of viral RNA (vRNA) by the host RNA methyltransferase Dnmt2 might allow viral RNA trafficking to SGs, leading to inhibition of viral genome replication; 8. PTM of vRNA on its own can also compromise its ability to be replicated, leading to reduced viral protein synthesis; 9. PTM modified and/or Dnmt2-bound vRNA might also lead to RNAi-mediated virus inhibition; 10. Modified vRNA may also cause improper packaging into virions; 11. Defects in virion structure and/or modified nature of the encapsidated vRNA might result in the production of virus particles that are incapable of initiating a fresh round of replication in other cells, limiting virus spread from cell-to-cell.
